Organism: Thermotoga neapolitana DSM 4359
Source: RegPrecise 3
Regulator type: Transcription factor
Regulation mode: activator
Size: 1 genes in 1 operons
Method: comparative genomics reconstruction; positions are relative to the first gene's start codon

Regulated operons:
- hcp. Site: CCCGTAACAATTGTTACGGA at -50 (score 6.7). Genes: hcp (CTN_1403): Hydroxylamine reductase (EC 1.7.-.-).

Regulon: HcpR regulon
Biological process: Nitrosative stress response
Effector: Nitric oxide
Regulator family: CRP
Regulator locus tag: CTN_1404
Regulog: HcpR - Thermotogales
